Left side:
- premithramycin B [premithramycin B(1−)]: CHEBI:234377; formula C53H71O24, charge -1; SMILES CO[C@@H]1C([O-])=C(C(C)=O)C(=O)[C@@]2(O[C@H]3C[C@@H](O[C@H]4C[C@@H](O[C@H]5C[C@](C)(O)[C@H](O)[C@@H](C)O5)[C@@H](O)[C@@H](C)O4)[C@H](O)[C@@H](C)O3)C(=O)c3c(cc4cc(O[C@H]5C[C@@H](O[C@H]6C[C@@H](O)[C@H](O)[C@@H](C)O6)[C@H](O)[C@@H](C)O5)c(C)c(O)c4c3O)C[C@@H]12
- NADPH [NADPH(4−)]: CHEBI:57783; formula C21H26N7O17P3, charge -4; SMILES NC(=O)C1=CN([C@@H]2O[C@H](COP(=O)([O-])OP(=O)([O-])OC[C@H]3O[C@@H](n4cnc5c(N)ncnc54)[C@H](OP(=O)([O-])[O-])[C@@H]3O)[C@@H](O)[C@H]2O)C=CC1
- O2 [dioxygen]: CHEBI:15379; formula O2, charge 0; SMILES O=O
- 2 x H(+) [hydron]: CHEBI:15378; formula H, charge 1; SMILES [H+]
Right side:
- premithramycin B-lactone: CHEBI:234383; formula C53H72O25, charge 0; SMILES CO[C@@H]1C(O)=C(C(C)=O)OC(=O)[C@@]2(O[C@H]3C[C@@H](O[C@H]4C[C@@H](O[C@H]5C[C@](C)(O)[C@H](O)[C@@H](C)O5)[C@@H](O)[C@@H](C)O4)[C@H](O)[C@@H](C)O3)C(=O)c3c(cc4cc(O[C@H]5C[C@@H](O[C@H]6C[C@@H](O)[C@H](O)[C@@H](C)O6)[C@H](O)[C@@H](C)O5)c(C)c(O)c4c3O)C[C@@H]12
- NADP(+) [NADP(3−)]: CHEBI:58349; formula C21H25N7O17P3, charge -3; SMILES NC(=O)c1ccc[n+]([C@@H]2O[C@H](COP(=O)([O-])OP(=O)([O-])OC[C@H]3O[C@@H](n4cnc5c(N)ncnc54)[C@H](OP(=O)([O-])[O-])[C@@H]3O)[C@@H](O)[C@H]2O)c1
- H2O [water]: CHEBI:15377; formula H2O, charge 0; SMILES O
Reaction SMILES (left to right): [H][C@@]12CC3=C/C4=C\C(O[C@H]5C[C@@H](O[C@H]6C[C@@H](O)[C@H](O)[C@@H](C)O6)[C@H](O)[C@@H](C)O5)=C(C)\C(O)=C4/C(O)=C\3C(=O)[C@]1(O[C@H]1C[C@@H](O[C@H]3C[C@@H](O[C@H]4C[C@](C)(O)[C@H](O)[C@@H](C)O4)[C@@H](O)[C@@H](C)O3)[C@H](O)[C@@H](C)O1)C(=O)C(C(C)=O)=C([O-])[C@H]2OC.NC(=O)C1=CN([C@@H]2O[C@H](COP(=O)([O-])OP(=O)([O-])OC[C@H]3O[C@@H](N4C=NC5=C4N=CN=C5N)[C@H](OP(=O)([O-])[O-])[C@@H]3O)[C@@H](O)[C@H]2O)C=CC1.O=O.[H+].[H+]>>[H][C@@]12CC3=C/C4=C\C(O[C@H]5C[C@@H](O[C@H]6C[C@@H](O)[C@H](O)[C@@H](C)O6)[C@H](O)[C@@H](C)O5)=C(C)\C(O)=C4/C(O)=C\3C(=O)[C@]1(O[C@H]1C[C@@H](O[C@H]3C[C@@H](O[C@H]4C[C@](C)(O)[C@H](O)[C@@H](C)O4)[C@@H](O)[C@@H](C)O3)[C@H](O)[C@@H](C)O1)C(=O)OC(C(C)=O)=C(O)[C@H]2OC.NC(=O)C1=CC=C[N+]([C@@H]2O[C@H](COP(=O)([O-])OP(=O)([O-])OC[C@H]3O[C@@H](N4C=NC5=C4N=CN=C5N)[C@H](OP(=O)([O-])[O-])[C@@H]3O)[C@@H](O)[C@H]2O)=C1.[H]O[H]
Status: approved, chemically balanced.

Literature: PMID:16351075, PMID:19364090

These participants make up RHEA:85459: premithramycin B + NADPH + O2 + 2 H(+) = premithramycin B-lactone + NADP(+) + H2O
Cross-references: MetaCyc RXN-13382
